JAM2 (junctional adhesion molecule 2)
Signalling relations curated in SPIKE. Organism: Homo sapiens.

Interacts with: PARD3 [PMID 17057644]